# Shikimate kinase (gene AROK, UniProt Q4JVG1, HMDBP12961); also called SK

Organism: Corynebacterium jeikeium K411
EC: 2.7.1.71
Specific function: Catalyzes the specific phosphorylation of the 3-hydroxyl group of shikimic acid using ATP as a cosubstrate.
Domains: SKI (PF01202)

## Associated metabolites
D-Erythrose

## Pathways
Biosynthesis of amino acids (map01230); Biosynthesis of secondary metabolites (map01110); chorismate biosynthesis; Phenylalanine, tyrosine and tryptophan biosynthesis (map00400)

## Gene Ontology
Biological process: cellular amino acid biosynthetic process; aromatic amino acid family biosynthetic process; chorismate biosynthetic process
Cellular component: cytoplasm
Molecular function: magnesium ion binding; ATP binding; shikimate kinase activity

## References
PMID 15968079